MNXR175766: RXN-10419.c

Reaction: H(+) + 5-chlorocarbonyl-2-hydroxy-penta-2,4-dienate = 3-chlorocatechol + O2
Mass and charge balanced.

The same reaction in each source database:
- ModelSEED rxn20893 (RXN-10419.c): O2 + 3-Chlorocatechol = H+ + 5-chlorocarbonyl-2-hydroxy-penta-2,4-dienate
